Organism: Corynebacterium efficiens (strain DSM 44549 / YS-314 / AJ 12310 / JCM 11189 / NBRC 100395)

Sub-pathway: alpha-ribazole from 5,6-dimethylbenzimidazole
Step 1 of 2: Nicotinate-nucleotide--dimethylbenzimidazole phosphoribosyltransferase, gene cobT (CE2092), UniProt Q8FNQ2, EC 2.4.2.21
  5,6-dimethylbenzimidazole + nicotinate beta-D-ribonucleotide = alpha-ribazole 5'-phosphate + nicotinate + H(+) [RHEA:11196]
  Evidence for the pathway: by sequence model

Pathway: alpha-ribazole biosynthesis (nucleoside biosynthesis) in Corynebacterium efficiens (strain DSM 44549 / YS-314 / AJ 12310 / JCM 11189 / NBRC 100395).
